One subsystem of Smallbone2013 - Yeast metabolic model with modular rate law, merged with Pritchard 2002 (BioModels BIOMD0000000473), a genome-scale metabolic model of Saccharomyces cerevisiae S288C: 5 reactions.
The model assigns no subsystems; reactions are grouped by the KEGG pathway of their KEGG reaction, so a group may be only a fragment of its pathway.

1. glycine hydroxymethyltransferase
   5,10-methylenetetrahydrofolate + L-glycine <=> L-serine + THF  (cell)

2. malate dehydrogenase
   (S)-malate + NAD <=> NADH + oxaloacetate  (cell)

3. phosphofructokinase, EC 2.7.1.11
   ATP + D-fructose 6-phosphate <=> ADP + D-fructose 1,6-bisphosphate  (cell)

4. phosphoglycerate mutase
   3-phosphoglycerate <=> 2-phospho-D-glyceric acid  (cell)

5. enolase, EC 4.2.1.11
   2-phospho-D-glyceric acid <=> phosphoenolpyruvate  (cell)

Subsystem: Methane metabolism